nuclear receptor coactivator 1
Class: enzyme
Family: Histone acetyltransferases (HATs)
Genes: human NCOA1; mouse Ncoa1; rat Ncoa1

Ligands:
compound 26 [PMID: 21733693] (inhibitor, inhibition; pIC50 8.0; human; PMID 21733693)